Tex21: innate immunity interactions
Curated in InnateDB. Organism: Mus musculus.

- Zfp322a interacts with Tex21 (physical association; Tex21 dna). chromatin immunoprecipitation array, embryonic stem cell line, PMID 24550733